Enzyme: SENP6
Organism: Homo sapiens
Modification: sumoylation
Protein name: Sentrin-specific protease 6

Substrates and sites (the sources may list a subunit or partner of the modifying enzyme):
- ARNT: Lys230 [HPRD; PMID 12354770]